phosphoglycerate kinase (Phosphoglycerate kinase, pgk, UniProt P0A799)

Organism: Escherichia coli K-12
EC: 2.7.2.3

Reactions catalysed
Glyceric acid 1,3-biphosphate + Adenosine diphosphate => Adenosine triphosphate + 3-Phosphoglyceric acid
3-Phosphoglyceric acid + Adenosine triphosphate => Adenosine diphosphate + Glyceric acid 1,3-biphosphate
3-Phosphoglyceric acid + Adenosine triphosphate => 3-phospho-D-glyceroyl phosphate + Adenosine diphosphate

Function
Involved in phosphoglycerate kinase activity. ATP + 3-phospho-D-glycerate = ADP + 3-phospho- D-glyceroyl phosphate.